MK-886
Homo sapiens, Comparative Toxicogenomics Database, MeSH C060893

MK-886 results in decreased activity of protein:
- POLI, POLK, POLM (PMID 23305233)
- ALOX5AP (PMID 12629151)
- PTGES (PMID 20933508)

MK-886 results in increased expression of mRNA:
- PPARA, PPARG, RXRA (PMID 15899809)

MK-886 results in increased activity of protein:
- CASP3 (PMID 22308955)
- PPARG (PMID 15899809)

MK-886 results in decreased expression of protein:
- APOA1 (PMID 19883121)

MK-886 affects the localization of protein:
- PPARG (PMID 15899809)

Interactions in context:
- MK-886 inhibits the reaction [Arsenic Trioxide results in increased expression of ACTA2 protein] (PMID 30677399)
- MK-886 inhibits the reaction [ALOX5 protein results in increased metabolism of Hydroxyeicosatetraenoic Acids metabolite] (PMID 11861792)
- MK-886 inhibits the reaction [Nicotine results in increased expression of ALOX5 protein] (PMID 20061081)
- MK-886 binds to and results in decreased activity of ALOX5AP protein (PMID 8666909)
- MK-886 inhibits the reaction [ALOX5AP protein results in increased susceptibility to [Histamine results in increased abundance of Leukotriene B4]] (PMID 9609743)
- [MK-886 results in decreased activity of ALOX5AP protein] which results in decreased abundance of Leukotriene C4 (PMID 9113110)
- MK-886 inhibits the reaction [TNF protein results in decreased expression of APOA1 mRNA] (PMID 19883121)
- MK-886 inhibits the reaction [Nicotine results in decreased expression of BAX protein] (PMID 20061081)
- MK-886 inhibits the reaction [Nicotine results in increased expression of BCL2 protein] (PMID 20061081)
- MK-886 inhibits the reaction [Nicotine results in decreased expression of CASP3 protein] (PMID 20061081)
- MK-886 inhibits the reaction [Nicotine results in increased expression of CCND1 mRNA] (PMID 20061081)
- MK-886 inhibits the reaction [Nicotine results in increased expression of CCND1 protein] (PMID 20061081)
- MK-886 inhibits the reaction [Nicotine results in increased expression of CCNE1 protein] (PMID 20061081)
- [MK-886 binds to and results in decreased activity of PPARA protein] inhibits the reaction [perfluorooctanoic acid results in decreased expression of CDH1 protein] (PMID 23978332)
- MK-886 inhibits the reaction [Nicotine results in decreased expression of CDH1 mRNA] (PMID 20061081)
- [MK-886 binds to and results in decreased activity of PPARA protein] inhibits the reaction [perfluorooctanoic acid results in decreased expression of CTNNB1 protein] (PMID 23978332)
- MK-886 inhibits the reaction [Histamine results in increased expression of CXCL8 mRNA] (PMID 9609743)
- MK-886 inhibits the reaction [Histamine results in increased expression of CXCL8 protein] (PMID 9609743)
- MK-886 promotes the reaction [Dronabinol results in increased expression of CYP1A1 mRNA] (PMID 25291031)
- MK-886 inhibits the reaction [Nicotine results in increased expression of E2F1 protein] (PMID 20061081)
- MK-886 inhibits the reaction [3-((O-6-deoxymannopyranosyl-1-2-O-(xylopyranosyl-1-3)arabinopyranosyl)oxy)-21-glucopyranosyloxy-20-hydroxydammar-24-en-19-al inhibits the reaction [Lipopolysaccharides results in increased activity of F3 protein]] (PMID 17141290)
- MK-886 inhibits the reaction [pirinixic acid inhibits the reaction [Lipopolysaccharides results in increased activity of F3 protein]] (PMID 17141290)
- MK-886 inhibits the reaction [Dronabinol results in increased expression of FA2H mRNA] (PMID 23535410)
- MK-886 promotes the reaction [Dronabinol results in increased expression of FA2H mRNA] (PMID 25291031)
- MK-886 inhibits the reaction [mangiferin results in increased activity of LPL protein] (PMID 15975614)
- MK-886 inhibits the reaction [mangiferin results in increased expression of LPL mRNA] (PMID 15975614)
- MK-886 inhibits the reaction [Plant Extracts results in increased activity of LPL protein] (PMID 15975614)
- MK-886 inhibits the reaction [Plant Extracts results in increased expression of LPL mRNA] (PMID 15975614)
- MK-886 inhibits the reaction [Arsenic Trioxide results in increased cleavage of MAP1LC3B protein] (PMID 30677399)
- MK-886 inhibits the reaction [Nicotine results in increased expression of MMP7 mRNA] (PMID 20061081)
- MK-886 inhibits the reaction [Nicotine results in increased expression of MMP9 mRNA] (PMID 20061081)
- [Fulvestrant co-treated with MK-886] inhibits the reaction [Resveratrol results in increased expression of NOS3 mRNA] (PMID 21791144)
- MK-886 inhibits the reaction [Bezafibrate results in increased expression of PDK4 mRNA] (PMID 19683050)
- MK-886 inhibits the reaction [Bezafibrate results in increased expression of PDK4 protein] (PMID 19683050)
- MK-886 inhibits the reaction [Histamine results in increased expression of PLA2G4A mRNA] (PMID 9609743)
- MK-886 inhibits the reaction [Nicotine results in increased expression of PLAU mRNA] (PMID 20061081)
- MK-886 inhibits the reaction [Nicotine results in increased expression of PLAUR mRNA] (PMID 20061081)
- MK-886 binds to and results in decreased activity of PPARA protein (PMID 19883121)
- [MK-886 binds to and results in decreased activity of PPARA protein] which results in decreased susceptibility to perfluorooctanoic acid (PMID 23978332)
- MK-886 inhibits the reaction [Arsenic Trioxide results in increased expression of PPARA protein] (PMID 30677399)
- MK-886 inhibits the reaction [Bezafibrate results in increased expression of PPARA mRNA] (PMID 19683050)
- MK-886 inhibits the reaction [mangiferin results in increased activity of PPARA protein] (PMID 15975614)
- MK-886 inhibits the reaction [perfluorooctane sulfonic acid results in increased activity of PPARA protein] (PMID 17047030)
- MK-886 inhibits the reaction [perfluorooctanoic acid results in increased activity of PPARA protein] (PMID 17047030)
- MK-886 inhibits the reaction [Plant Extracts results in increased activity of PPARA protein] (PMID 15975614)
- MK-886 promotes the reaction [Dronabinol results in increased expression of PPARA mRNA] (PMID 25291031)
- [Indomethacin co-treated with MK-886] affects the localization of PPARG protein (PMID 15899809)
- Indomethacin promotes the reaction [MK-886 results in increased activity of PPARG protein] (PMID 15899809)
- MK-886 inhibits the reaction [Nicotine results in increased expression of RB1 protein modified form] (PMID 20061081)
- [MK-886 co-treated with Indomethacin] results in increased expression of RXRA mRNA (PMID 15899809)
- MK-886 inhibits the reaction [N-Formylmethionine Leucyl-Phenylalanine results in increased expression of SELP protein] (PMID 11116075)
- MK-886 inhibits the reaction [Nicotine results in increased expression of TFDP1 protein] (PMID 20061081)
- monascin inhibits the reaction [[Ovalbumin co-treated with MK-886] results in increased expression of TNF protein] (PMID 22381257)
- [Ovalbumin co-treated with MK-886] results in increased expression of TNF protein (PMID 22381257)

Effects on cell and tissue processes:
- MK-886 inhibits the reaction [Tamoxifen results in increased apoptotic process], in K562 Cells (PMID 9742967)
- MK-886 results in increased apoptotic process, in Stomach, Cell Line, Tumor (PMID 20061081)
- MK-886 inhibits the reaction [Nicotine results in increased cell population proliferation], in Colon, Cell Line, Tumor (PMID 14569062)
- MK-886 affects cellular calcium ion homeostasis, in Stomach, Cell Line, Tumor, Intracellular Space (PMID 22308955)
- [MK-886 affects cellular calcium ion homeostasis] which results in increased abundance of Calcium, in Stomach, Cell Line, Tumor, Intracellular Space (PMID 22308955)
- MK-886 results in decreased cellular metabolic process, in Stomach, Cell Line, Tumor (PMID 22308955)
- MK-886 affects channel activity, in Stomach, Cell Line, Tumor (PMID 22308955)
- MK-886 inhibits the reaction [Arsenic Trioxide results in increased lipid droplet disassembly], in Hepatic Stellate Cells, Cell Line (PMID 30677399)
- MK-886 inhibits the reaction [Arsenic Trioxide results in increased positive regulation of autophagy], in Hepatic Stellate Cells, Cell Line (PMID 30677399)
- MK-886 inhibits the reaction [Arsenic Trioxide results in increased positive regulation of collagen biosynthetic process], in Hepatic Stellate Cells, Cell Line (PMID 30677399)
- MK-886 inhibits the reaction [Arsenic Trioxide results in increased positive regulation of hepatic stellate cell activation], in Hepatic Stellate Cells, Cell Line (PMID 30677399)
